MNXR104600: Threonine phosphotransferase

Reaction: O-phospho-L-serine + L-threonine = O-phospho-L-threonine + L-serine
Mass and charge balanced.

The same reaction in each source database:
- BiGG STPT2 (Threonine phosphotransferase): L-Serine + L-Threonine O-3-phosphate = O-Phospho-L-serine + L-Threonine
